EC 6.1.1.10: methionine-tRNA ligase (BRENDA) (part 2 of 7)
Reaction: ATP + L-methionine + tRNAMet = AMP + diphosphate + L-methionyl-tRNAMet

Protein in Escherichia coli: M547 and mutant enzymes: L22A variant, G23A variant, G23P variant, H21N variant, H21Q variant, H24N variant, and H24Q variant [Schmitt 1995]; wild-type enzyme and mutants produced by site-directed mutagenesis [Meinnel 1990]; studied in [Fourmy 1993, Brunie 1990, Jakubowski 1993, Robert-Gero 1972, Lawrence 1973, Koch 1974, Posorske 1979, Zelwer 1976, Zelwer 1982, Dardel 1984, Deniziak 2001, Crepin 2002, Lee 2001b, Jo 1999, Mechulam 1999, Serre 2001, Kim 2006, Ghosh 2007, Green 2009, Critchley 2009, Casina 2011, Ngo 2013, Lee 2014]; and mutant strains with an increased Km for methionine [Armstrong 1975]; class I enzyme [Lee 2001a]; purified recombinant C-terminally truncated enzyme [Kim 1998]; metG (P00959) [Crepin 2003, Kiick 2000, Link 2006, Schmitt 2009, Jones 2011]; gene metE [Yoo 2007]
Reaction and mechanism in Escherichia coli: ATP + L-methionine + tRNAMet = AMP + diphosphate + L-methionyl-tRNAMet (substrate recognition and structure) [Deniziak 2001]; ATP + L-methionine + tRNAMet = AMP + diphosphate + L-methionyl-tRNAMet (active site structure and reaction mechanism involving Tyr15 and Thr10, Tyr94 is involved in maintaining the native enzyme conformation) [Jo 1999]; ATP + L-methionine + tRNAMet = AMP + diphosphate + L-methionyl-tRNAMet (substrate recognition, editing, binding and reaction mechanism) [Serre 2001]; ATP + L-methionine + tRNAMet = AMP + diphosphate + L-methionyl-tRNAMet substrate binding and mechanism [Crepin 2003]; ATP + L-methionine + tRNAMet = AMP + diphosphate + L-methionyl-tRNAMet (the aminoacylation reaction is a two-step mechanism: in the first step, the synthetase recognizes the appropriate amino acid and activates it with ATP to form the activated intermediate, an aminoacyl-adenylate, aa-AMP, the second step transfers the aminoacyl moiety onto the 3'-hydroxyl of the CCA end of the tRNA, the methionine-binding pocket is composed of residues Ala12, Leu13, Tyr15, Trp253, Ala256, Pro257, Tyr260, Ile297, His301, and Trp305) [Kim 2006]
Natural substrates and products in Escherichia coli: ATP + L-methionine + tRNAMet -> AMP + diphosphate + L-methionyl-tRNAMet [Deniziak 2001, Crepin 2002, Lee 2001a, Lee 2001b, Kim 1998, Jo 1999, Mechulam 1999, Serre 2001, Crepin 2003, Yoo 2007, Kim 2006, Link 2006, Ghosh 2007, Green 2009, Critchley 2009, Schmitt 2009, Casina 2011, Jones 2011, Ngo 2013]; phylogenetic analysis [Kim 1998]; L-homocysteine is a natural competitor to L-methionine, its activation by the enzyme is prevented by a proof-reading mechanism, structural requirements are determined form the crystal structure [Serre 2001]; ATP + L-methionine + tRNAMet -> AMP + diphosphate + L-methionyl-tRNAMet (L-methionine and methionine analogue substrates are incorporated in proteins, overview) [Kiick 2000]; ATP + azidonorleucine + tRNAMet -> AMP + diphosphate + azidonorleucyl-tRNAMet (activity of mutant L13G, overview) [Link 2006]; ATP + L-methionine + tRNAMet <=> AMP + diphosphate + L-methionyl-tRNAMet [Lee 2014]
Substrates and products in Escherichia coli: ATP + L-methionine + tRNAMet -> AMP + diphosphate + L-methionyl-tRNAMet [Schmitt 1995, Meinnel 1990, Fourmy 1993, Brunie 1990, Jakubowski 1993, Robert-Gero 1972, Lawrence 1973, Koch 1974, Posorske 1979, Armstrong 1975, Zelwer 1976, Zelwer 1982, Dardel 1984, Crepin 2003, Kiick 2000]; methionine-dependent ATP-diphosphate exchange [Meinnel 1990, Robert-Gero 1972, Lawrence 1973]; homocysteine thiolactone is formed as a product of an error-editing reaction, which prevents incorporation of homocysteine into tRNA and protein (not enzyme from temperature-sensitive mutant of CHO-cells, at non-permissive temperature) [Jakubowski 1993]; ATP + L-methionine + tRNAMet -> AMP + diphosphate + L-methionyl-tRNAMet (covalent binding of methionine to the tRNAMet) [Deniziak 2001]; the enzyme also performs the ATP-diphosphate exchange reaction [Crepin 2002, Kiick 2000]; ATP + L-methionine + tRNAMet -> AMP + diphosphate + L-methionyl-tRNAMet (formation of an methionine adenylate reaction intermediate) [Jo 1999]; enzyme also performs the ATP-diphosphate exchange reaction [Jo 1999]; ATP + L-methionine + tRNAMet -> AMP + diphosphate + L-methionyl-tRNAMet (substrate editing mechanism, L-methionine is bound to a hydrophobic pocket formed by amino acid residues W253, Y15, A256, P257, L13, A12, I297, Y260, H301, and W305 around the side-chain) [Serre 2001]; ATP + L-methionine + tRNAMet binding of L-methionine induces conformational changes of the active site of the enzyme, amino acid residues Y15 and W253 are important for the strength of binding, H301 is responsible for the specific recognition of the sulfur atom of methionine; products: AMP + diphosphate + L-methionyl-tRNAMet [Crepin 2003]; ATP + (S)-2-aminohex-5-enoic acid + tRNAMet -> AMP + diphosphate + (S)-2-aminohex-5-enoyl-tRNAMet [Kiick 2000]; ATP + (S)-2-aminohex-5-enoic acid + tRNAMet -> AMP + diphosphate + (S)-2-aminohex-5-enoyl-tRNAMet (1850fold reduced activity compared to L-methionine) [Kiick 2000]; ATP + (S)-2-aminohex-5-ynoic acid + tRNAMet -> AMP + diphosphate + 2(S)-aminohex-5-ynoyl-tRNAMet (500fold reduced activity compared to L-methionine) [Kiick 2000]; ATP + L-methionine + tRNAMet -> AMP + diphosphate + L-methionyl-tRNAMet (reduced activity with L-methionine analogues, overview, two-step reaction, the first step, the aminoacylation, is reversible, the seconde, the transfer reaction, is not) [Kiick 2000]; ATP + L-norleucine + tRNAMet -> AMP + diphosphate + L-norleucyl-tRNAMet (1050fold reduced activity compared to L-methionine) [Kiick 2000]
Substrates and products in Escherichia coli: ATP + L-trans-alpha-crotylglycine + tRNAMet -> AMP + diphosphate + L-trans-alpha-crotylglycyl-tRNAMet (4700fold reduced activity compared to L-methionine) [Kiick 2000]; ATP + L-methionine + tRNAMet -> AMP + diphosphate + L-methionyl-tRNAMet (residues L13, P257, Y260, and H301 are involved in the Met binding site) [Yoo 2007]; ATP + L-methionine + tRNAMet -> AMP + diphosphate + L-methionyl-tRNAMet (conformation of tRNA and the recognition of anticodon by MetRS, hydrogen bonding patterns, interactions at the active site, overview) [Ghosh 2007]; modeling of the structure of a complex consisting of MetRS, tRNA, and activated methionine, molecular dynamics simulations, evaluation of the equilibrated structure of the complex and the cross-correlations between the residues in MetRS, analysis of communication between the activation site and the anticodon recognition site, overview [Ghosh 2007]; ATP + azidonorleucine + tRNAMet -> AMP + diphosphate + azidonorleucinyl-tRNAMet (MetRS SLL-mutant) [Schmitt 2009]; ATP + L-methionine + tRNAArg(CCU) -> ? (tRNA mismethionylation) [Jones 2011]; ATP + L-methionine + tRNAThr(CGU) -> ? (tRNA mismethionylation) [Jones 2011]; AMP + diphosphate + L-methionyl-tRNAMet <=> ATP + L-methionine + tRNAMet [Lee 2014]; no activity with L-methionyl-tRNALys [Lee 2014]
Cofactors in Escherichia coli: ATP [Deniziak 2001, Crepin 2002, Lee 2001a, Lee 2001b, Kim 1998, Jo 1999, Mechulam 1999, Serre 2001, Crepin 2003, Kiick 2000, Yoo 2007, Kim 2006, Link 2006, Ghosh 2007, Green 2009, Critchley 2009, Schmitt 2009, Casina 2011, Jones 2011, Ngo 2013, Lee 2014]
Metals and ions in Escherichia coli: Zn2+ (2 tightly bound Zn2+ per polypeptide chain, in the vicinity of the active site) [Meinnel 1990]; Mn2+ (enzyme binds 2 Mn2+ per dimer, no binding with the trypsin-modified monomer) [Posorske 1979]; Zn2+ (contains two zinc atoms per dimer, one per subunit) [Posorske 1979]; Mg2+ [Jo 1999, Yoo 2007, Kim 2006, Link 2006, Ghosh 2007]; Zn2+ [Mechulam 1999]; Mg2+ (required) [Casina 2011]
Inhibitors (-) in Escherichia coli: Periodate-oxidized ATP [Meinnel 1990]; Periodate-oxidized tRNA [Meinnel 1990]; adenosine (maximal inhibition at MgCl2 concentration from 4.0 mM to 10 mM, effective inhibition at high concentration of diphosphate) [Lawrence 1973]; 1,10-phenanthroline (little or no inhibition by 1,7-phenanthroline and 4,7-phenanthroline) [Posorske 1979]; 2,2'-dipyridyl [Posorske 1979]; NH4+ (ATP-diphosphate exchange) [Posorske 1979]; ester analogues of L-methionyl adenylate (overview, modeling of interaction with the active site) [Lee 2001a]; hydroxamate analogues of L-methionyl adenylate (overview, modeling of the interaction with the active site) [Lee 2001a]; isovanilloid analogues of L-methionyl adenylate (overview, containing ribose biooisosteres) [Lee 2001b]; vanilloid analogues of L-methionyl adenylate (overview, containing ribose biooisosteres) [Lee 2001b]; L-methionine hydroxamate (substrate analogue, inhibition mechanism, no inhibition of mutant T10M) [Jo 1999]; (S)-2-amino-heptanoic acid (L-methionine analogue, competitive) [Kiick 2000]; (S)-2-aminohex-5-enoic acid (L-methionine analogue, competitive) [Kiick 2000]; (S)-2-aminohex-5-ynoic acid (L-methionine analogue, competitive) [Kiick 2000]; L-6,6,6-trifluoronorleucine (L-methionine analogue, competitive) [Kiick 2000]; L-cis-alpha-crotylglycine (L-methionine analogue, competitive) [Kiick 2000]; L-norleucine (L-methionine analogue, competitive) [Kiick 2000]; L-norvaline (L-methionine analogue, competitive) [Kiick 2000]; L-trans-alpha-crotylglycine (L-methionine analogue, competitive) [Kiick 2000]; 4-[(E)-[([[N-(thiophen-2-ylcarbonyl)glycyl]amino]methyl)imino]methyl]benzoic acid (structure molecular modeling, binding mode, detailed overview) [Kim 2006]; large scale MetRS inhibitor screening, diverse compounds, overview [Kim 2006]; REP8839 [Green 2009]; REP3123 [Critchley 2009]
Ki in Escherichia coli: 0.0196 mM for L-methionine hydroxamate (pH 8.0) [Jo 1999]; 0.000225 mM for REP8839 [Green 2009]; 0.0019 mM for REP3123 [Critchley 2009]
IC50 in Escherichia coli: 0.000237 mM for 4-[(E)-[([[N-(thiophen-2-ylcarbonyl)glycyl]amino]methyl)imino]methyl]benzoic acid [Kim 2006]
KM in Escherichia coli: Km-values of mutant enzymes in ATP-diphosphate exchange reaction [Schmitt 1995]; 0.02 mM for Met (strain 547, ATP-diphosphate exchange) [Schmitt 1995]; 0.41 mM for ATP (strain 547, ATP-diphosphate exchange) [Schmitt 1995]; Km-values of mutant enzymes in aminoacylation [Meinnel 1990]; 0.0009 mM for tRNAMet (wild-type enzyme) [Meinnel 1990]; 0.022 mM for Met (methionine-dependent ATP-diphosphate exchange) [Lawrence 1973]; 0.55 mM for ATP (ATP-diphosphate exchange) [Lawrence 1973]; 0.078 mM for Met (wild-type enzyme) [Armstrong 1975]; 0.48-1.63 mM for Met (Km-values of various mutant strains) [Armstrong 1975]; 0.0044 mM for tRNAMet (aminoacylation reaction, wild-type) [Crepin 2002]; 0.0058 mM for tRNAMet (aminoacylation reaction, C-terminally truncated mutant) [Crepin 2002]; 0.0064 mM for tRNAMet (aminoacylation reaction, mutant D666A) [Crepin 2002]; 0.0087 mM for tRNAMet (aminoacylation reaction, mutant M665) [Crepin 2002]; 0.02 mM for tRNAMet (ATP-diphosphate exchange reaction, wild-type) [Crepin 2002]; 0.022 mM for tRNAMet (ATP-diphosphate exchange reaction, C-terminally truncated mutant) [Crepin 2002]; 0.029 mM for tRNAMet (ATP-diphosphate exchange reaction, mutant D666A) [Crepin 2002]; 0.034 mM for tRNAMet (ATP-diphosphate exchange reaction, mutant M665) [Crepin 2002]; 1 mM for tRNAMet (recombinant C-terminally truncated enzyme, 37°C) [Kim 1998]; 7.9 mM for ATP (wild-type, pH 7.5, 37°C) [Jo 1999]; 7.9 mM for L-methionine (wild-type, pH 7.5, 37°C) [Jo 1999]; 58 mM for ATP (mutant T10M, pH 7.5, 37°C) [Jo 1999]; 58 mM for L-methionine (mutant T10M, pH 7.5, 37°C) [Jo 1999]; 0.0243 mM for L-methionine (ATP-diphosphate exchange reaction, pH 7.6) [Kiick 2000]; 2.42 mM for (S)-2-aminohex-5-ynoic acid (ATP-diphosphate exchange reaction, pH 7.6) [Kiick 2000]; 4.12 mM for L-norleucine (ATP-diphosphate exchange reaction, pH 7.6) [Kiick 2000]; 4.56 mM for L-trans-alpha-crotylglycine (ATP-diphosphate exchange reaction, pH 7.6) [Kiick 2000]; 15.68 mM for (S)-2-aminohex-5-enoic acid (ATP-diphosphate exchange reaction, pH 7.6) [Kiick 2000]; steady-state kinetic parameters for tRNAMet aminoacylation and for MetRS-catalyzed diphosphate exchange of wild-type enzyme and mutants, overview [Casina 2011]; 0.0039 mM for tRNAMet (pH 7.5, 25°C, wild-type enzyme) [Casina 2011]; 0.006 mM for tRNAMet (pH 7.5, 25°C, mutant D369K/K295D) [Casina 2011]; 0.0102 mM for tRNAMet (pH 7.5, 25°C, mutant KA295V) [Casina 2011]; 0.0177 mM for tRNAMet (pH 7.5, 25°C, mutant K295V) [Casina 2011]
KM in Escherichia coli: 0.018 mM for tRNAMet (pH 7.5, 25°C, mutant D369A) [Casina 2011]; 0.026 mM for tRNAMet (pH 7.5, 25°C, mutant D369N) [Casina 2011]; 0.00303 mM for L-methionyl-tRNAMet (wild type enzyme, at pH 7.4 and 37°C) [Lee 2014]; 0.00796 mM for L-methionyl-tRNAMet (mutant enzyme S209A/S825A, at pH 7.4 and 37°C) [Lee 2014]; 0.04183 mM for L-methionyl-tRNAMet (mutant enzyme S209D/S825D, at pH 7.4 and 37°C) [Lee 2014]
kcat in Escherichia coli: turnover numbers of mutant enzymes [Schmitt 1995, Meinnel 1990]; in ATP-diphosphate exchange reaction [Schmitt 1995]; in aminoacylation [Meinnel 1990]; 3.3 s-1 for tRNAMet (wild-type enzyme) [Meinnel 1990]; 2-8 s-1 for tRNAMet (ATP-diphosphate exchange reaction, mutant M665) [Crepin 2002]; 2.8 s-1 for tRNAMet (aminoacylation reaction, wild-type) [Crepin 2002]; 3.1 s-1 for tRNAMet (aminoacylation reaction, mutant D666A) [Crepin 2002]; 3.6 s-1 for tRNAMet (aminoacylation reaction, C-terminally truncated mutant) [Crepin 2002]; 4.4 s-1 for tRNAMet (aminoacylation reaction, mutant M665) [Crepin 2002]; 23 s-1 for tRNAMet (ATP-diphosphate exchange reaction, mutant D666A) [Crepin 2002]; 42 s-1 for tRNAMet (ATP-diphosphate exchange reaction, wild-type) [Crepin 2002]; 47 s-1 for tRNAMet (ATP-diphosphate exchange reaction, C-terminally truncated mutant) [Crepin 2002]; 6.85 s-1 for tRNAMet (recombinant C-terminally truncated enzyme, 37°C) [Kim 1998]; 3.4 s-1 for ATP (mutant T10M, pH 7.5, 37°C) [Jo 1999]; 3.4 s-1 for L-methionine (mutant T10M, pH 7.5, 37°C) [Jo 1999]; 5.6 s-1 for ATP (wild-type, pH 7.5, 37°C) [Jo 1999]; 5.6 s-1 for L-methionine (wild-type, pH 7.5, 37°C) [Jo 1999]; 1.35 s-1 for (S)-2-aminohex-5-enoic acid (ATP-diphosphate exchange reaction, pH 7.6) [Kiick 2000]; 1.82 s-1 for L-trans-alpha-crotylglycine (ATP-diphosphate exchange reaction, pH 7.6) [Kiick 2000]; 2.15 s-1 for L-norleucine (ATP-diphosphate exchange reaction, pH 7.6) [Kiick 2000]; 2.6 s-1 for (S)-2-aminohex-5-ynoic acid (ATP-diphosphate exchange reaction, pH 7.6) [Kiick 2000]; 2.94 s-1 for L-trans-alpha-crotylglycine (ATP-diphosphate exchange reaction, pH 7.6) [Kiick 2000]; 13.3 s-1 for L-methionine (ATP-diphosphate exchange reaction, pH 7.6) [Kiick 2000]; 0.037 s-1 for tRNAMet (pH 7.5, 25°C, mutant D369A) [Casina 2011]; 0.042 s-1 for tRNAMet (pH 7.5, 25°C, mutant KA295V) [Casina 2011]; 0.05 s-1 for tRNAMet (pH 7.5, 25°C, mutant D369K/K295D) [Casina 2011]; 0.11 s-1 for tRNAMet (pH 7.5, 25°C, mutant D369N) [Casina 2011]; 0.3 s-1 for tRNAMet (pH 7.5, 25°C, mutant K295V) [Casina 2011]; 1 s-1 for tRNAMet (pH 7.5, 25°C, wild-type enzyme) [Casina 2011]; 0.011 s-1 for L-methionyl-tRNAMet (mutant enzyme S209A/S825A, at pH 7.4 and 37°C) [Lee 2014]; 0.127 s-1 for L-methionyl-tRNAMet (mutant enzyme S209D/S825D, at pH 7.4 and 37°C) [Lee 2014]; 0.157 s-1 for L-methionyl-tRNAMet (wild type enzyme, at pH 7.4 and 37°C) [Lee 2014]
kcat/KM in Escherichia coli: 2 mM-1 s-1 for tRNAMet (pH 7.5, 25°C, mutant D369A) [Casina 2011]; 4 mM-1 s-1 for tRNAMet (pH 7.5, 25°C, mutant D369N) [Casina 2011]; 4 mM-1 s-1 for tRNAMet (pH 7.5, 25°C, mutant KA295V) [Casina 2011]; 8 mM-1 s-1 for tRNAMet (pH 7.5, 25°C, mutant D369K/K295D) [Casina 2011]; 17 mM-1 s-1 for tRNAMet (pH 7.5, 25°C, mutant K295V) [Casina 2011]; 250 mM-1 s-1 for tRNAMet (pH 7.5, 25°C, wild-type enzyme) [Casina 2011]; 1.5 mM-1 s-1 for L-methionyl-tRNAMet (mutant enzyme S209A/S825A, at pH 7.4 and 37°C) [Lee 2014]; 3.1 mM-1 s-1 for L-methionyl-tRNAMet (mutant enzyme S209D/S825D, at pH 7.4 and 37°C) [Lee 2014]; 51 mM-1 s-1 for L-methionyl-tRNAMet (wild type enzyme, at pH 7.4 and 37°C) [Lee 2014]
Specific activity in Escherichia coli: 66.7 µmol/min/mg (ATP-diphosphate exchange) [Robert-Gero 1972]; incorporation level of L-methionine into proteins [Kiick 2000]
Function in Escherichia coli: the catalytic domains of class I aminoacyl-tRNA synthetases are built around a conserved Rossmann nucleotide binding fold, with additional polypeptide domains responsible for tRNA binding or hydrolytic editing of misacylated substrates, structural comparisons of class Ia and Ib enzymes, overview. Structural integrity of the helix-turn-strand-helix motif contributes more to tRNA aminoacylation than does amino acid identity [Casina 2011]; physiological function (enzyme-mediated methionine-misacylation reduces intracellular reactive oxygen species levels and protects cells from oxidative damage) [Lee 2014]
Post-translational modification in Escherichia coli: phosphoprotein (the enzyme is phosphorylated at Ser209 and Ser825 by extracellular signal-related kinase during oxidative stress) [Lee 2014]
Variants in Escherichia coli: G23A (mutant enzymes: L22A variant, G23A variant, G23P variant, H21N variant, H21Q variant, H24N variant, and H24Q variant, with reduced catalytic efficience and lowered maximal rate) [Schmitt 1995]; G23P (mutant enzymes: L22A variant, G23A variant, G23P variant, H21N variant, H21Q variant, H24N variant, and H24Q variant, with reduced catalytic efficience and lowered maximal rate) [Schmitt 1995]; H21N (mutant enzymes: L22A variant, G23A variant, G23P variant, H21N variant, H21Q variant, H24N variant, and H24Q variant, with reduced catalytic efficience and lowered maximal rate) [Schmitt 1995]; H21Q (mutant enzymes: L22A variant, G23A variant, G23P variant, H21N variant, H21Q variant, H24N variant, and H24Q variant, with reduced catalytic efficience and lowered maximal rate) [Schmitt 1995]; H24N (mutant enzymes: L22A variant, G23A variant, G23P variant, H21N variant, H21Q variant, H24N variant, and H24Q variant, with reduced catalytic efficience and lowered maximal rate) [Schmitt 1995]; H24Q (mutant enzymes: L22A variant, G23A variant, G23P variant, H21N variant, H21Q variant, H24N variant, and H24Q variant, with reduced catalytic efficience and lowered maximal rate) [Schmitt 1995]; L22A (mutant enzymes: L22A variant, G23A variant, G23P variant, H21N variant, H21Q variant, H24N variant, and H24Q variant, with reduced catalytic efficience and lowered maximal rate) [Schmitt 1995]; K335Q (mutants produced by site-directed mutagenesis, Lys335-Gln substitution results in a complete loss of activity, similar loss of activity is observed when Lys335 is changed into alanine, glutamic acid, or arginine) [Meinnel 1990]; mutant strains with an increased Km for methionine [Armstrong 1975]; D666A (activity is similar to the wild-type enzyme) [Crepin 2002]; construction of C-terminal truncated mutant, removal of beta10 strand and insertion of a stop codon at position 666, M665 [Crepin 2002]; T10M (natural mutant, 5% activity compared to the wild-type, complementation of an enzyme-deficient Escherichia coli strain, no inhibition by L-methionine hydroxamate) [Jo 1999]; Y15A (natural mutant, very low residual activity, complementation of an enzyme-deficient Escherichia coli strain) [Jo 1999]; Y94H (natural mutant, unstable, no complementation of an enzyme-deficient Escherichia coli strain) [Jo 1999]; A256X (random mutagnesis, the mutant shows altered amino acid substrate binding compared to the wild-type enzyme) [Yoo 2007]; A256X (random mutagenesis, the mutant shows altered amino acid substrate binding compared to the wild-type enzyme) [Yoo 2007]
Variants in Escherichia coli: H301L (saturation mutagenesis, the mutant shows altered amino acid substrate binding compared to the wild-type enzyme) [Yoo 2007]; L13S (saturation mutagenesis, the mutant shows altered amino acid substrate binding compared to the wild-type enzyme) [Yoo 2007]; M218A (random mutagnesis, the mutant shows altered amino acid substrate binding compared to the wild-type enzyme) [Yoo 2007]; M218A (random mutagenesis, the mutant shows altered amino acid substrate binding compared to the wild-type enzyme) [Yoo 2007]; M233I (random mutagnesis, the mutant shows altered amino acid substrate binding compared to the wild-type enzyme) [Yoo 2007]; M233I (random mutagenesis, the mutant shows altered amino acid substrate binding compared to the wild-type enzyme) [Yoo 2007]; M78L (random mutagnesis, the mutant shows altered amino acid substrate binding compared to the wild-type enzyme) [Yoo 2007]; M78L (random mutagenesis, the mutant shows altered amino acid substrate binding compared to the wild-type enzyme) [Yoo 2007]; M88F (random mutagnesis, the mutant shows altered amino acid substrate binding compared to the wild-type enzyme) [Yoo 2007]; M88F (random mutagenesis, the mutant shows altered amino acid substrate binding compared to the wild-type enzyme) [Yoo 2007]; high-throughput screening for mutant enzymes that enable residue-specific incorporation of noncanonical amino acids into the recombinant mutant enzymes in the bacterial cells, overview [Yoo 2007]; P257X (saturation mutagenesis, the mutant shows altered amino acid substrate binding compared to the wild-type enzyme) [Yoo 2007]; Y260L (saturation mutagenesis, the mutant shows altered amino acid substrate binding compared to the wild-type enzyme) [Yoo 2007]; L13G (saturation mutagenesis, three mutant clones from screening of a saturation mutagenesis library, the mutants are capable of incorporating the long-chain amino acid azidonorleucine into recombinant proteins with modest efficiency) [Link 2006]; L13S/Y260L/H301L (MetRS SLL-mutant with modified substrate specificity) [Schmitt 2009]; D369A (site-directed mutagenesis in the MetRS SCF, the mutant shows reduced transfer RNA aminoacylation and 125fold loss in tRNAMet aminoacylation efficiency compared to the wild-type enzyme) [Casina 2011]; D369K/K295D (site-directed mutagenesis in the MetRS SCF, the mutant shows reduced transfer RNA aminoacylation compared to the wild-type enzyme) [Casina 2011]; D369N (site-directed mutagenesis in the MetRS SCF, the mutant shows reduced transfer RNA aminoacylation and 60fold loss in tRNAMet aminoacylation efficiency compared to the wild-type enzyme) [Casina 2011]
Variants in Escherichia coli: K295A (site-directed mutagenesis in the MetRS SCF, the mutant shows reduced transfer RNA aminoacylation compared to the wild-type enzyme) [Casina 2011]; K295V (site-directed mutagenesis in the MetRS SCF, the mutant shows reduced transfer RNA aminoacylation compared to the wild-type enzyme) [Casina 2011]; replacement of amino acids of the MetRS SCF with portions of the structurally similar glutaminyl-tRNA synthetase, EC6.1.1.18, motif or with alanine residues. Chimeric variants retain significant tRNA methionylation activity, indicating that structural integrity of the helix-turn-strand-helix motif contributes more to RNA aminoacylation than does amino acid identity. In contrast, chimeras are significantly reduced in methionyl adenylate synthesis, suggesting a role for the SCF in formation of a structured active site domain [Casina 2011]; C477S (the mutant shows at least a 2fold increase in mismethionylation percentage compared to the wild type enzyme) [Jones 2011]; D369A (the mutant displays at least a 6fold reduction in mismethionylation percentage compared to the wild type enzyme) [Jones 2011]; F277L (the mutant displays at least a 6fold reduction in mismethionylation percentage compared to the wild type enzyme) [Jones 2011]; Q211 (the mutant shows at least a 2fold increase in mismethionylation percentage compared to the wild type enzyme) [Jones 2011]; Q213A (the mutant shows at least a 2fold increase in mismethionylation percentage compared to the wild type enzyme) [Jones 2011]; T489A (the mutant shows at least a 2fold increase in mismethionylation percentage compared to the wild type enzyme) [Jones 2011]; W221A (the mutant displays at least a 6fold reduction in mismethionylation percentage compared to the wild type enzyme) [Jones 2011]; W461D (the mutant displays at least a 6fold reduction in mismethionylation percentage compared to the wild type enzyme) [Jones 2011]; Y490A (the mutant shows at least a 2fold increase in mismethionylation percentage compared to the wild type enzyme) [Jones 2011]; L13N/Y260L/H301L (the mutant enzyme enables cells to use the methionine surrogate azidonorleucine in protein synthesis) [Ngo 2013]; S209A/S825A (the mutant shows minimal phosphorylation upon incubation with extracellular signal-related kinase and leads to reduced activity compared to the wild type enzyme) [Lee 2014]; S209D/S825D (the mutation mimicks dual phosphorylation and leads to reduced activity compared to the wild type enzyme) [Lee 2014]
Subunits in Escherichia coli: dimer (2 * 76000) [Meinnel 1990]; three-dimensional solution structure [Fourmy 1993]; dimer (2 * 85000, SDS-PAGE after boiling the enzyme in 2% SDS and 1% mercaptoethanol, reduction and carboxymethylation in 6 M guanidine hydrochloride) [Koch 1974]; x * 76127, calculation from nucleotide sequence [Dardel 1984]; monomer (mutant D666A ia monomeric, M665 mutant is monomeic in absence of NgCl2, and dimeric in presence of 10 mM MgCl2, native PAGE) [Crepin 2002]; monomer (crystal structure determination) [Mechulam 1999]
Molecular weight in Escherichia coli: 76000 Da (2 * 76000) [Meinnel 1990]; 85000 Da (2 * 85000, SDS-PAGE after boiling the enzyme in 2% SDS and 1% mercaptoethanol, reduction and carboxymethylation in 6 M guanidine hydrochloride) [Koch 1974]; 76127 Da (x * 76127, calculation from nucleotide sequence) [Dardel 1984]
pH optimum in Escherichia coli: 8 (tRNA aminoacylation assay) [Green 2009]; 7.5 (assay at) [Casina 2011]
Temperature optimum in Escherichia coli: 37 °C (assay at) [Kim 1998]; 22 °C (tRNA aminoacylation assay at room temperature for 30 min for IC50 determinations) [Green 2009]; 30 °C (tRNA aminoacylation assay at 30°C for 1 to 7.5 min for initial rate determination) [Green 2009]; 25 °C (assay at) [Casina 2011]
Thermal stability in Escherichia coli: 51 °C (wild-type enzyme, half-life 16 min) [Crepin 2002]
Stability in Escherichia coli: several cycles of freezing and thawing, cause no loss of activity of wild-type enzyme in crude extract [Armstrong 1975]
Storage in Escherichia coli: -20°C, about 35% loss of activity after 6 months, wild-type enzyme in crude extract [Armstrong 1975]
Crystal structure in Escherichia coli: truncated form [Meinnel 1990]; crystal structure of the tryptic fragment of the enzyme complexed with ATP, at 2.5 A resolution [Brunie 1990]; crystals of active fragment of MW 64000 obtained by controlled proteolysis [Zelwer 1976, Zelwer 1982]; at 2.5 A resolution [Zelwer 1982]; crystal structure analysis, catalytic core, tertiary structure of the C-terminal tRNA-binding appendices determined by binding analysis of catalytically inactive tRNA homologous binding proteins: tRNA-binding protein 111 and endothelial monocyte-activating polypeptide II, i.e. EMAPII, comparison of structure with other aminoacyl tRNA synthetases from other organism [Deniziak 2001]; crystal structure determination by X-ray diffraction at 2.0 A resolution, 3D-structure of the C-terminally truncated enzyme, species-specific knuckle structures are determined [Mechulam 1999]; purified enzyme complexed with L-methionine, protein solution: 8 mg/ml protein, 10 mM KH2PO4, pH 7.3, 10 mM 2-mercaptoethanol, initiating by microseeding with crystals from the free enzyme at 20°C, in 1.1 ammonium citrate, 0.5% v/v methyl-2,4-pentanediol, 0.6 mM L-methionine, 2 mM 2-mercaptoethanol, 30 mM phosphate buffer, pH 7.0, 1 day, X-ray diffraction structure determination at 1.8 A resolution, structure analysis and modeling [Serre 2001]; crystals of purified free enzyme and enzyme complexed with L-methionine are diffused by several methionine analogues, i.e. L-difluoromethionine, L-trifluoromethionine, D,L-phosphomethionine and D,L-iodo-methionine, X-ray diffraction structure determination at 1.9 A resolution and analysis [Crepin 2003]; the crystal structure of the mutated MetRS is determined in the apo form as well as complexed with methionine or azidonorleucine to 1.4 to 1.7 A resolution [Schmitt 2009]
Cloning in Escherichia coli: expression of mutant enzymes [Crepin 2002]; expression in an auxotroph Escherichia coli strain [Kiick 2000]; gene metE, genetic library construction and expression, expression of His-tagged mutant enzymes in strains DH10B and in DH10B Met- [Yoo 2007]; expression of His-tagged mutants in Escherichia coli strain XL-1 Blue [Link 2006]; the unmutated monomeric versions of MetRS, truncated at residue 548, M547, is produced from the plasmid pBSM547, the pMTY21-sll plasmid codes for an N-terminally 6xHis-tagged M547 MetRS, leading to expression of the MetRS-SLL mutant [Schmitt 2009]; expression of an N-terminally His6-tagged MetRS monomer in Escherichia coli strain BL21(DE3) [Casina 2011]; expressed in Escherichia coli BL21(DE3) cells [Jones 2011]; expressed in HEK-293 cells [Ngo 2013]; expressed in HEK-293T cells [Lee 2014]
Purification in Escherichia coli: affinity chromatograph [Robert-Gero 1972]; recombinant His-tagged mutant enzymes from strain DH10B by nickel affinity chromatography [Yoo 2007]; recombinant His-tagged mutants from Escherichia coli strain XL-1 Blue by nickel affinity chromatography [Link 2006]; recombinnat His-tagged mutants from Escherichia coli strain XL-1 Blue by nickel affinity chromatography [Link 2006]; the SLL-mutant is purified on columns containing Talon affinity resin and Q-Hiload resin, respectively [Schmitt 2009]; recombinant N-terminally His6-tagged MetRS monomer from Escherichia coli strain BL21(DE3) by nickel affinity chromatography [Casina 2011]; affinity column chromatography [Jones 2011]
Renaturation in Escherichia coli: facile, after unfolding with 5 M guanidine under conditions where zinc is not sequestred [Meinnel 1990]
Application in Escherichia coli: medicine (REP8839 is a selective inhibitor of methionyl-tRNA synthetase with antibacterial activity against a variety of gram-positive organisms) [Green 2009]; medicine (REP3123 represents a promising narrow spectrum, new mode-of-action agent with an excellent microbiological profile that warrants its further evaluation as a novel drug) [Critchley 2009]

References:
[Schmitt 1995] Schmitt, E.; Panvert, M.; Blanquet, S.; Mechulam, Y. Transition state stabilization by the `high' motif of class I aminoacyl-tRNA synthetases. The case of Escherichia coli methionyl-tRNA synthetase (1995), Nucleic Acids Res., 23, 4793-4798.
[Meinnel 1990] Meinnel, T.; Mechulam, Y.; Dardel, F.; Schmitter, J.M.; Hountondji, C.; Brunie, S.; Dessen, P.; Fayat, G.; Blanquet, S. Methionyl-tRNA synthetase from E. coli - A review (1990), Biochimie, 72, 625-632.
[Fourmy 1993] Fourmy, D.; Dardel, F.; Blanquet, S. Methionyl-tRNA synthetase zinc binding domain (1993), J. Mol. Biol., 231, 1078-1089.
[Brunie 1990] Brunie, S.; Zelwer, C.; Risler, J.L. Crystallographic study at 2.5 A resolution of the interaction of methionyl-tRNA synthetase from Escherichia coli with ATP (1990), J. Mol. Biol., 216, 411-424.
[Jakubowski 1993] Jakubowski, H.; Goldman, E. Synthesis of homocysteine thiolactone by methionyl-tRNA synthetase in cultured mammalian cells (1993), FEBS Lett., 317, 237-240.
[Robert-Gero 1972] Robert-Gero, M.; Waller, J.P. Purification of methionyl-tRNA synthetase from Escherichia coli K12 by affinity chromatography (1972), Eur. J. Biochem., 31, 315-319.
[Lawrence 1973] Lawrence, F. Effect of adenosine on methionyl-tRNA synthetase (1973), Eur. J. Biochem., 40, 493-500.
[Koch 1974] Koch, G.L.E.; Bruton, C.J. The subunit structure of methionyl-tRNA synthetase from Escherichia coli (1974), FEBS Lett., 40, 180-182.
[Posorske 1979] Posorske, L.H.; Cohn, M.; Yanagisawa, N.; Auld, D.S. Methionyl-tRNA synthetase of Escherichia coli. A zinc metalloprotein (1979), Biochim. Biophys. Acta, 576, 128-133.
[Armstrong 1975] Armstrong, J.B.; Fairfield, J.A. A new method for the isolation of methionyl transfer synthetase mutants from Escherichia coli (1975), Can. J. Microbiol., 21, 754-758.
[Zelwer 1976] Zelwer, C.; Risler, J.L.; Monteilhet, C. A low-resolution model of crystalline methionyl-transfer RNA synthetase from Escherichia coli (1976), J. Mol. Biol., 102, 93-101.
[Zelwer 1982] Zelwer, C.; Risler, J.L.; Brunie, S. Crystal structure of Escherichia coli methionyl-tRNA synthetase at 2.5 A resolution (1982), J. Mol. Biol., 155, 63-81.
[Dardel 1984] Dardel, F.; Fayat, G.; Blanqauet, S. Molecular cloning and primary structure of the Escherichia coli methionyl-tRNA synthetase gene (1984), J. Bacteriol., 160, 1115-1122.
[Deniziak 2001] Deniziak, M.A.; Barciszewski, J. Methionyl-tRNA synthetase (2001), Acta Biochim. Pol., 48, 337-350.
[Crepin 2002] Crepin, T.; Schmitt, E.; Blanquet, S.; Mechulam, Y. Structure and function of the C-terminal domain of methionyl-tRNA synthetase (2002), Biochemistry, 41, 13003-13011.
[Lee 2001a] Lee, J.; Kang, S.U.; Kim, S.Y.; Kim, S.E.; Kang, M.K.; Jo, Y.J.; Kim, S. Ester and hydroxamate analogues of methionyl and isoleucyl adenylates as inhibitors of methionyl-tRNA and isoleucyl-tRNA synthetases (2001), Bioorg. Med. Chem. Lett., 11, 961-964.
[Lee 2001b] Lee, J.; Kang, S.U.; Kim, S.Y.; Kim, S.E.; Job, Y.J.; Kim, S. Vanilloid and isovanilloid analogues as inhibitors of methionyl-tRNA and isoleucyl-tRNA synthetases (2001), Bioorg. Med. Chem. Lett., 11, 965-968.
[Kim 1998] Kim, S.; Jo, Y.J.; Lee, S.H.; Motegi, H.; Shiba, K.; Sassanfar, M.; Martinis, S.A. Biochemical and phylogenetic analyses of methionyl-tRNA synthetase isolated from a pathogenic microorganism, Mycobacterium tuberculosis (1998), FEBS Lett., 427, 259-262.
[Jo 1999] Jo, Y.J.; Lee, S.W.; Jo, M.K.; Lee, J.W.; Kang, M.K.; Yoon, J.H.; Kim, S. Methionine analogue probes functionally important residues in active site of methionyl-tRNA synthetase (1999), J. Biochem. Mol. Biol., 32, 547-553.
[Mechulam 1999] Mechulam, Y.; Schmitt, E.; Maveyraud, L.; Zelwer, C.; Nureki, O.; Yokoyama, S.; Konno, M.; Blanquet, S. Crystal structure of Escherichia coli methionyl-tRNA synthetase highlights species-specific features (1999), J. Mol. Biol., 294, 1287-1297.
[Serre 2001] Serre, L.; Verdon, G.; Choinowski, T.; Hervouet, N.; Risler, J.L.; Zelwer, C. How methionyl-tRNA synthetase creates its amino acid recognition pocket upon L-methionine binding (2001), J. Mol. Biol., 306, 863-876.
[Crepin 2003] Crepin, T.; Schmitt, E.; Mechulam, Y.; Sampson, P.B.; Vaughan, M.D.; Honek, J.F.; Blanquet, S. Use of analogues of methionine and methionyl adenylate to sample conformational changes during catalysis in Escherichia coli methionyl-tRNA synthetase (2003), J. Mol. Biol., 332, 59-72.
[Kiick 2000] Kiick, K.L.; Tirrell, D.A. Protein Engineering by In Vivo Incorporation of Non-Natural Amino Acids: Control of Incorporation of Methionine Analogues by Methionyl-tRNA Synthetase (2000), Tetrahedron, 56, 9487-9493.
[Yoo 2007] Yoo, T.H.; Tirrell, D.A. High-throughput screening for methionyl-tRNA synthetases that enable residue-specific incorporation of noncanonical amino acids into recombinant proteins in bacterial cells (2007), Angew. Chem., 46, 5340-5343.
[Kim 2006] Kim, S.Y.; Lee, Y.S.; Kang, T.; Kim, S.; Lee, J. Pharmacophore-based virtual screening: the discovery of novel methionyl-tRNA synthetase inhibitors (2006), Bioorg. Med. Chem. Lett., 16, 4898-4907.
[Link 2006] Link, A.J.; Vink, M.K.; Agard, N.J.; Prescher, J.A.; Bertozzi, C.R.; Tirrell, D.A. Discovery of aminoacyl-tRNA synthetase activity through cell-surface display of noncanonical amino acids (2006), Proc. Natl. Acad. Sci. USA, 103, 10180-10185.
[Ghosh 2007] Ghosh, A.; Vishveshwara, S. A study of communication pathways in methionyl-tRNA synthetase by molecular dynamics simulations and structure network analysis (2007), Proc. Natl. Acad. Sci. USA, 104, 15711-15716.
[Green 2009] Green, L.; Bullard, J.; Ribble, W.; Dean, F.; Ayers, D.; Ochsner, U.; Janjic, N.; Jarvis, T. Inhibition of methionyl-tRNA synthetase by REP8839 and effects of resistance mutations on enzyme activity (2009), Antimicrob. Agents Chemother., 53, 86-94.
[Critchley 2009] Critchley, I.A.; Green, L.S.; Young, C.L.; Bullard, J.M.; Evans, R.J.; Price, M.; Jarvis, T.C.; Guiles, J.W.; Janjic, N.; Ochsner, U.A. Spectrum of activity and mode of action of REP3123, a new antibiotic to treat Clostridium difficile infections (2009), J. Antimicrob. Chemother., 63, 954-963.
[Schmitt 2009] Schmitt, E.; Tanrikulu, I.C.; Yoo, T.H.; Panvert, M.; Tirrell, D.A.; Mechulam, Y. Switching from an induced-fit to a lock-and-key mechanism in an aminoacyl-tRNA synthetase with modified specificity (2009), J. Mol. Biol., 394, 843-851.
[Casina 2011] Casina, V.C.; Lobashevsky, A.A.; McKinney, W.E.; Brown, C.L.; Alexander, R.W. Role for a conserved structural motif in assembly of a class I aminoacyl-tRNA synthetase active site (2011), Biochemistry, 50, 763-769.
[Jones 2011] Jones, T.E.; Alexander, R.W.; Pan, T. Misacylation of specific nonmethionyl tRNAs by a bacterial methionyl-tRNA synthetase (2011), Proc. Natl. Acad. Sci. USA, 108, 6933-6938.
[Ngo 2013] Ngo, J.T.; Schuman, E.M.; Tirrell, D.A. Mutant methionyl-tRNA synthetase from bacteria enables site-selective N-terminal labeling of proteins expressed in mammalian cells (2013), Proc. Natl. Acad. Sci. USA, 110, 4992-4997.
[Lee 2014] Lee, J.Y.; Kim, D.G.; Kim, B.G.; Yang, W.S.; Hong, J.; Kang, T.; Oh, Y.S.; Kim, K.R.; Han, B.W.; Hwang, B.J.; Kang, B.S.; Kang, M.S.; Kim, M.H.; Kwon, N.H.; Kim, S. Promiscuous methionyl-tRNA synthetase mediates adaptive mistranslation to protect cells against oxidative stress (2014), J. Cell Sci., 127, 4234-4245 .